Ortholog: succinyl-CoA synthetase alpha subunit
KEGG ortholog K01899
Symbol: LSC1
EC: 6.2.1.4, 6.2.1.5

## Reactions catalysed
- GTP + Succinate + CoA <=> GDP + Orthophosphate + Succinyl-CoA (R00432)
- ITP + Succinate + CoA <=> IDP + Orthophosphate + Succinyl-CoA (R00727)

## Pathways
- Citrate cycle (TCA cycle) (map00020)
- Propanoate metabolism (map00640)
- Metabolic pathways (map01100)
- Biosynthesis of secondary metabolites (map01110)
- Microbial metabolism in diverse environments (map01120)
- Carbon metabolism (map01200)

## Modules
- Citrate cycle (TCA cycle, Krebs cycle) (M00009)
- Citrate cycle, second carbon oxidation, 2-oxoglutarate => oxaloacetate (M00011)

## Diseases
- Mitochondrial DNA depletion syndrome (H00469)

## Functional classification
- Enzymes > 6. Ligases > 6.2  Forming carbon-sulfur bonds > 6.2.1  Acid-thiol ligases > 6.2.1.4  succinate---CoA ligase (GDP-forming)
- Enzymes > 6. Ligases > 6.2  Forming carbon-sulfur bonds > 6.2.1  Acid-thiol ligases > 6.2.1.5  succinate---CoA ligase (ADP-forming)

## Genes in model organisms
- Homo sapiens (human): SUCLG1
- Mus musculus (house mouse): Suclg1
- Drosophila melanogaster (fruit fly): Scsalpha1, Scsalpha2
- Caenorhabditis elegans (nematode): sucl-1, sucl-2
- Saccharomyces cerevisiae (budding yeast): LSC1
- Arabidopsis thaliana (thale cress): AT5G08300, AT5G23250
- Rattus norvegicus (rat): Suclg1
- Danio rerio (zebrafish): suclg1
- Schizosaccharomyces pombe (fission yeast): SPOM_SPAC16E8.17C
- Oryza sativa japonica (Japanese rice): OsJ_24862

## Cross-references
- GO: 0004776 0004775

## References
- Przybyla-Zawislak B et al. Genes of succinyl-CoA ligase from Saccharomyces cerevisiae. Eur J Biochem 258:736-43 (1998) PMID:9874242
